# hsa-miR-6715b-5p

Organism: Mus musculus
Source: miRTarBase
Content: experimentally tested microRNA to target interactions; genes are those of the organism named

Weak evidence from HITS-CLIP聽, PMID 24038734 (5):
- Gmps (guanine monophosphate synthetase)
- Nanos1 (nanos C2HC-type zinc finger 1)
- Samd4 (sterile alpha motif domain containing 4)
- Slc35e2 (solute carrier family 35, member E2)
- Unc5b (unc-5 netrin receptor B)
